Organism: Bacillus anthracis

Sub-pathway: GMP from XMP (L-Gln route)
Step 1 of 1: GMP synthase [glutamine-hydrolyzing], gene guaA (BA_0268), UniProt Q81VE0, EC 6.3.5.2
  XMP + L-glutamine + ATP + H2O = GMP + L-glutamate + AMP + diphosphate + 2 H(+) [RHEA:11680]
  Function: Catalyzes the synthesis of GMP from XMP.
  Evidence for the pathway: by sequence model

Pathway: GMP biosynthesis (purine metabolism) in Bacillus anthracis.
